# v(2)k05816, CG3524 gene product from transcript CG3524-RB (Drosophila melanogaster)

Lipid-related gene in the LIPID MAPS Proteome Database (LMP009189). Gene ID 117361. UniProt Q9VQL6, M9PB21.

Synonyms: ['CG3524', 'Dmel\CG3524', 'DM_7295849', 'FAS[CG3524]', 'mFAS']
Map Location: 23C5-23C5
Similarity: Contains acyl carrier domain.
GO function: 3-oxoacyl-[acyl-carrier-protein] synthase activity (IEA); [acyl-carrier-protein] S-acetyltransferase activity (IEA); [acyl-carrier-protein] S-malonyltransferase activity (IEA); hydrolase activity, acting on ester bonds (IEA); oxidoreductase activity (IEA); zinc ion binding (IEA)
GO process: biosynthetic process (IEA)
GO component: lipid particle (IDA)
Domains: Acyl carrier protein-like; Acyl transferase; Acyl transferase domain; Acyl transferase/acyl hydrolase/lysophospholipase; Alcohol dehydrogenase, C-terminal; Alpha/Beta hydrolase fold; Beta-ketoacyl synthase, C-terminal; Beta-ketoacyl synthase, N-terminal; Beta-ketoacyl synthase, active site; GroES (chaperonin 10)-like; Malonyl-CoA ACP transacylase, ACP-binding; NAD(P)-binding domain; Polyketide synthase, enoylreductase domain; Polyketide synthase, ketoreductase domain; Thioesterase; Thiolase-like; Thiolase-like, subgroup